Organism: Homo sapiens

Complexes listed under this subunit:
GABA-A_a3b3e_complex: [this subunit], GABRA3, GABRE [CellChatDB, CellPhoneDB]
[this subunit] x5 [PDB; PDB:9ff1, PDB:9feu, PDB:9fev, PDB:4cof, PDB:9few, PDB:9fey, PDB:9g2d, PDB:9fex]
GABA-A_a3b3o_complex: [this subunit] x2, GABRA3 x2, GABRQ [CellChatDB, CellPhoneDB, ComplexPortal; PMID 34417930, 14755292, 35005623]
GABA-A receptor, alpha3-beta3-gamma3: [this subunit] x2, GABRA3 x2, GABRG3 [ComplexPortal; PMID 35355020, 34417930, 14755292, 29950725]
GABA-A receptor, alpha5-beta3-gamma3: [this subunit] x2, GABRA5 x2, GABRG3 [ComplexPortal; PMID 35732272, 30607899, 28232865, 14755292]
GABA-A receptor, beta3-delta complex: GABRD, [this subunit] x4 [ComplexPortal, PDB; PMID 35355020, 14755292; PDB:7qn6, PDB:7qnd, PDB:7QN8, PDB:7QN6, PDB:7qn8]
GABA-A receptor, alpha-5/beta-3 complex: [this subunit] x4, GABRA5 [ComplexPortal, PDB; PMID 30607899, 30140029, 28991263, 14755292, 28232865; PDB:6a96, PDB:6A96]
GABA-A (a6-b3-d) receptor: GABRD, [this subunit] x2, GABRA6 x2 [CellChatDB, CellPhoneDB, ComplexPortal, SIGNOR; PMID 34417930, 28528665, 19765192, 14755292, 18790874]
GABA-A_a1b3_complex: GABRA1 x2, [this subunit] x3 [CellChatDB, CellPhoneDB, ComplexPortal, PDB; PMID 9092594, 24909990, 14755292, 35140402; PDB:7PC0, PDB:7PBZ, PDB:9fg6, PDB:7pbz, PDB:8pet, PDB:7pbd, PDB:9fg5, PDB:7PBD]
GABA-A (a4-b3-d) receptor: GABRD, [this subunit] x2, GABRA4 x2 [CellChatDB, CellPhoneDB, ComplexPortal, PDB, SIGNOR; PMID 35355020, 34417930, 14755292, 18790874; PDB:7qn5, PDB:7QNC, PDB:7qnc, PDB:7QN7, PDB:7QN5, PDB:7QN9, PDB:7qn7, PDB:7qn9]

Subunit: GABRB3